Sulfur Metabolism in Clostridium ljungdahlii DSM 13528
Subsystem of iHN637, a genome-scale metabolic model of Clostridium ljungdahlii DSM 13528. It holds 2 reactions.

reaction | equation | compartment | EC | gene rule | PMID
SADT2: Sulfate adenyltransferase | ATP + GTP + H2O + Sulfate -> Adenosine 5'-phosphosulfate + GDP + Phosphate + Diphosphate | cytosol | 2.7.7.4 | - | -
APSR: Adenosine 5'-phosphosulfate reductase; | Adenosine 5'-phosphosulfate + Reduced thioredoxin <-> AMP + 2 H+ + Sulfite + Oxidized thioredoxin | cytosol | 1.8.4.10 | - | -